Regulation of skeletal muscle fiber development enabled by sdc4 Drer
GO-CAM causal activity model. Organism: Danio rerio.

Activities:
1. activity of sdc4 [mutant phenotype: PMID 41390996]
   is causally upstream of or within regulation of skeletal muscle fiber development [mutant phenotype: PMID 41390996]

Gene products: sdc4